EC 3.1.1.20: tannase (BRENDA) (part 10 of 13)
Reaction: digallate + H2O = 2 gallate

pH range:
- 1-7 (the enzyme records a significant level of activity even at a pH of 1.0, however, the enzyme activity declines rapidly at pH 3.0-4.0 and is almost nil at a pH of 7.0); Aspergillus awamori [Beena 2010]
- 2-6 (at pH 2.0 exhibits a relative activity of about 45%); Aspergillus niger [Mata-Gomez 2009]
- 2-8 (extracellular enzyme produced in the solid-state fermentation); Aspergillus niger [Lekha 1994]
- 3-6 (activity range); Rhizopus arrhizus, Aspergillus foetidus [Mukherjee 2006]
- 3-7 (in vivo enzyme production); Bacillus cereus [Mondal 2001]
- 3-8; Talaromyces variabilis, Lysinibacillus sphaericus [Sharma 2008, Raghuwanshi 2011]
- 3-8 (activity range); Talaromyces variabilis [Sharma 2007]
- 3-8 (activity range, profile overview); Aspergillus oryzae [Abdel-Naby 2016]
- 3-8 (immobilized enzyme, pH 3: 40% of the maximal activity, pH 8: 20% of the maximal activity. Free enzyme, pH 3: 5% of the maximal activity, pH 8: 20% of the maximal activity); Aspergillus oryzae [Abdel-Naby 1999]
- 3-9 (activity profile overview); Kluyveromyces marxianus [Mahmoud 2018]
- 3-9 (maximal activity at pH 5.0, 40% of maximal activity at pH 6.0); Lactiplantibacillus plantarum [Rodriguez 2008]
- 3.5-6 (activity of the partially purified enzyme); Bacillus licheniformis [Mondal 2000]
- 3.5-6.5 (cell growth and enzyme production in vivo); Bacillus licheniformis [Mondal 2000]
- 3.5-7; Aspergillus niger [Ramirez-Coronel 2003]
- 3.5-7 (partially purified enzyme); Bacillus cereus [Mondal 2001]
- 3.5-9 (activity range, profile overview); Aspergillus fumigatus [Cavalcanti 2018]
- 4-10 (maximal activity at pH 8.0, over 80% activity at pH 6.5-8.5, 30% activity at pH 5.0 and pH 9.0, 10% activity at pH 4.0 and 10.0); Bacillus pumilus [Liang 2020]
- 4-5 (recombinant enzyme, over 80% of maximal activity within this range); Aspergillus niger [Fuentes-Garibay 2015]
- 4-5 (tannase activity is greatly decreased below pH 4.0 and above pH 5.0); Aspergillus oryzae, Aspergillus japonicus [Abdel-Nabey 2011]
- 4-6.3 (half-maximal acivities at pH 4.0 and pH 6.3, inactive below pH 3.8 and above pH 7.8); Quercus robur [Niehaus 1997]
- 4-7 (activity range, profile overview); Streptomyces sp. [Roy 2018]
- 4-7 (intracellular enzyme of the submerged fermentation); Aspergillus niger [Lekha 1994]
- 4-8; Aspergillus tamarii [Costa 2008]
- 4-8 (activity range); Aspergillus tubingensis [Wu 2016]
- 4-8 (activity range, profile overview); Aspergillus oryzae [Koseki 2018]
- 4.5-5.5 (extracellular enzyme of the submerged fermentation); Aspergillus niger [Lekha 1994]
- 4.5-8 (more than 50% activity between pH 4.5 and 8.0); Lactiplantibacillus plantarum [Jimenez 2014a]
- 5-7; Paecilomyces variotii [Mahendran 2006]
- 5-7 (pH 5.0 and pH 7.0: 50-60% of the maximal activity); Corynebacterium sp., Klebsiella pneumoniae, Paenibacillus polymyxa [Deschamps 1983]
- 5-8 (more than 50% activity between pH 5.0 and 8.0); uncultured bacterium [Yao 2014a]
- 6-8; Lactiplantibacillus plantarum [Curiel 2009]
- 6-8 (highly active at pH 6.0-8.0. At pH 5.0, the enzyme shows less than 20% activity. At pH 3.0 and 10.0, the enzyme completely loses its activity); Streptococcus gallolyticus [Jimenez 2014b]
- 6-8 (pH 6: 53% of the maximal activity, pH 8: 85% of the maximal activity); Selenomonas ruminantium [Skene 1995]
- 6-9 (over 50% of maximal activity within this range, profile overview); Staphylococcus lugdunensis [Chaitanyakumar 2016]
- 7; Lactiplantibacillus plantarum [Yao 2014b]
- 8-10 (the enzyme shows more than 80% of activities at a pH range of 8.0-10.0); Lactiplantibacillus pentosus, Lactiplantibacillus plantarum, Lactiplantibacillus paraplantarum [Ueda 2014]

Temperature optimum:
- 20 °C (isoform TAH II); Hypocreales sp. [Yao 2014b]
- 20 °C (isozyme TAH II); Hypocreales sp. [Kasieczka-Burnecka 2007]
- 20 °C (recombinant enzyme); Aspergillus niger [Fuentes-Garibay 2015]
- 25 °C (isoform TAH I); Hypocreales sp. [Yao 2014b]
- 25 °C (isozyme TAH I); Hypocreales sp. [Kasieczka-Burnecka 2007]
- 30 °C; Lactiplantibacillus plantarum, Aspergillus foetidus, Aspergillus awamori, Aspergillus oryzae, Aspergillus japonicus, uncultured bacterium, Rhodococcus sp., Aspergillus tamarii [Rodriguez 2008, Naidu 2008a, Chhokar 2010a, Beena 2011, Abdel-Nabey 2011, Yao 2011, Beena 2010, Jimenez 2014a, Jana 2014, Yao 2014b, Wang 2018]
- 30 °C (assay at); Aspergillus niger, Aspergillus flavus, Penicillium sp., Fusarium sp., Trichoderma sp., Aspergillus oryzae [Murugan 2007, Koseki 2017]
- 30 °C (free enzyme); Aspergillus niger, uncultured bacterium [Yu 2003, Yao 2014a]
- 30 °C (immobilized enzyme); Aspergillus niger [Yu 2003]
- 30 °C (in vivo assay at); Aspergillus aculeatus [Banerjee 2007a]
- 30 °C (independent of fermentation process); Aspergillus niger [Rana 2005]
- 30 °C (optimal growth and enzyme production temperature); Aspergillus japonicus [Aguilar 2001]
- 30-35 °C; Aspergillus tamarii [Costa 2008]
- 30-35 °C (recombinant enzyme); Aspergillus oryzae [Koseki 2018]
- 30-40 °C; Penicillium chrysogenum, Aspergillus oryzae, Selenomonas ruminantium, Aspergillus fischeri, Lactiplantibacillus plantarum, Aspergillus fumigatus [Rajakumar 1983, Iibuchi 1968, Skene 1995, Aguilar 2001, Jana 2014, Cavalcanti 2018]
- 35 °C; Aspergillus niger, Aspergillus awamori, Aspergillus ficuum, Penicillium sp., Escherichia coli, Serratia ficaria, Kluyveromyces marxianus [Barthomeuf 1994, Aguilar 2001, Mahapatra 2005, Lu 2007, Lu 2008, Zakipour-Molkabadi 2013, Jana 2014, Yao 2014b, Mahmoud 2018]
- 35 °C (assay at); Streptomyces sp. [Roy 2018]
- 35-40 °C; Penicillium chrysogenum [Gayen 2013]
- 35-40 °C (activation energy of 24.3 kJ per mol); Quercus robur [Niehaus 1997]
- 35-40 °C (endogenous and recombinant tannases); Blastobotrys adeninivorans [Boeer 2009]
- 37 °C; Aspergillus oryzae [Abdel-Naby 2016]
- 37 °C (optimal temperature for enzyme production in culture, assay at); Lactiplantibacillus plantarum [Ayed 2002]
- 40 °C; Bacillus cereus, Penicillium restrictum, Aspergillus foetidus, Aspergillus niger, Lactiplantibacillus plantarum, Enterobacter sp., Penicillium sp., Bacillus subtilis, Klebsiella pneumoniae, Lactiplantibacillus pentosus, Lactiplantibacillus paraplantarum, Paecilomyces variotii, Aspergillus ochraceus, Blastobotrys adeninivorans, Klebsiella variicola [Mondal 2001, Batra 2005b, Mukherjee 2007, Yu 2007, Iwamoto 2008, Sharma 2011, Zakipour-Molkabadi 2013, Jana 2014, Ueda 2014, Yao 2014b, Sharma 2017]
- 40 °C (assay at); Rhizopus arrhizus, Klebsiella pneumoniae subsp. pneumoniae [Kar 2003, Kumar 2016]
- 40 °C (enzyme from a commercial strain); Aspergillus niger [Battestin 2007c]
- 40 °C (enzyme from co-culture with Aspergillus foetidus); Rhizopus arrhizus [Mukherjee 2006]
- 40 °C (enzyme from co-culture with Rhizopus oryzae); Aspergillus foetidus [Mukherjee 2006]
- 40 °C (free enzyme, activation energy 6.75 kcal per mol); Aspergillus oryzae [Abdel-Naby 1999]
- 40 °C (immobilized enzyme); Aspergillus niger [Yu 2003]
- 40 °C (in vitro assay at); Aspergillus aculeatus [Banerjee 2007a]
- 40 °C (maximum tannase activity at 40°C); Fusarium subglutinans [Hamdy 2008]
- 40 °C (purified recombinant tannase); Lactiplantibacillus plantarum [Curiel 2009]
- 40 °C (recombinant His6-tagged enzyme); Staphylococcus lugdunensis [Chaitanyakumar 2016]
- 40 °C (recombinant enzyme); Aspergillus niger [Liu 2018]
- 40-65 °C; Paecilomyces variotii [Battestin 2007b]
- 45 °C; Aspergillus nidulans, Streptococcus gallolyticus, Aspergillus niger [Goncalves 2011, Jimenez 2014b, Yao 2014b, Zhang 2014]
- 45 °C (immobilized enzyme); uncultured bacterium [Yao 2014a]
- 50; Paecilomyces variotii [Battestin 2007a]
- 50 70 broad; Perenniporia fraxinea [Kim 2019]
- 50 °C; Candida sp. (in: Saccharomycetales), Talaromyces variabilis, Aspergillus heteromorphus, Lysinibacillus sphaericus, Enterobacter cloacae, Streptomyces sviceus, Bacillus pumilus [Aoki 1976b, Sharma 2007, Sharma 2008, Chhokar 2010b, Raghuwanshi 2011, Jana 2014, Yao 2014b, Wang 2018, Liang 2020]
- 50 °C (assay at); Talaromyces variabilis, Bacillus licheniformis [Saxena 2004, Mohapatra 2007]
- 50 °C (extracellular enzyme form); Aspergillus aculeatus [Banerjee 2001]
- 50 °C (free and immobilized enzyme); Aspergillus tubingensis [Wu 2016]
- 50-60 °C; Aspergillus flavus [Yamada 1968a]
- 50-60 °C (enzyme produced under submerged fermentation); Aspergillus niger [Renovato 2011]
- 50-70 °C; Aspergillus flavus [Aguilar 2001]
- 55 °C (immobilized enzyme, activation energy 5.77 kcal per mol); Aspergillus oryzae [Abdel-Naby 1999]
- 60 °C; Bacillus licheniformis, Aspergillus flavus, Aspergillus versicolor, Penicillium charlesii, Aspergillus niger, Hyalopus sp., Trametes elegans, Aspergillus phoenicis, Aspergillus aculeatus [Mondal 2000, Batra 2005a, Batra 2005b, Battestin 2007c, Li 2006, Mahapatra 2009, Ordonez 2011, Yao 2014b]
- 60 °C (at a methyl gallate concentration of 4.4 mM); Aspergillus niger [Ramos 2011]
- 60 °C (enzyme produced under solid-state fermentation); Aspergillus niger [Renovato 2011]
- 60 °C (extracellular enzyme produced in the solid-state fermentation and in the submerged fermentation); Aspergillus niger [Lekha 1994]
- 60 °C (intracellular enzyme form); Aspergillus aculeatus [Banerjee 2001]
- 60 °C (strain PKL-104); Aspergillus niger [Aguilar 2001]
- 60 °C (with 0.1 M citrate buffer, pH 5.5); Aspergillus niger [Mata-Gomez 2009]
- 60-70 °C; Aspergillus niger [Ramirez-Coronel 2003]
- 70 °C; Paecilomyces variotii [Battestin 2007c]
- 70 °C (intracellular enzyme of the submerged fermentation); Aspergillus niger [Lekha 1994]
- 70 °C (strain N888); Aspergillus niger [Aguilar 2001]

Temperature range:
- temperature dependence of kinetic parameters on tannic acid hydrolysis, overview; Aspergillus oryzae [Abdel-Naby 2016]
- temperature profile of the isozymes; Hypocreales sp. [Kasieczka-Burnecka 2007]
- 10-50 °C (recombinant enzyme, over 40% of maximal activity wihtin this range, optimum temperature at 20°C); Aspergillus niger [Fuentes-Garibay 2015]
- 10-60 °C (over 50% of maximal activity within this range, profile overview); Staphylococcus lugdunensis [Chaitanyakumar 2016]
- 10-70 °C (activity range, profile overview. About 50% of maximal activity at 30°C and 55°C, maximal activity at 50°C, 30% of maximal activity at 10°C, 20% at 70°C); Bacillus pumilus [Liang 2020]
- 15-40 °C; Aspergillus foetidus [Naidu 2008a]
- 15-45 °C (activity range, profile overview); Aspergillus oryzae [Koseki 2018]
- 20-45 °C (active between these temperatures); Aspergillus niger [Barthomeuf 1994]
- 20-50 °C (activity range, tannase activity increases at 20°C through 40°C and displays maximum at 40°C, at temperatures above 40°C, the tannase activity decreases sharply); Aspergillus niger [Liu 2018]
- 20-60 °C (20°C: 58% of the maximal activity, 60°C: 2% of the maximal activity); Selenomonas ruminantium [Skene 1995]
- 20-60 °C (at 20°C exhibits a relative activity of 10%); Aspergillus niger [Mata-Gomez 2009]
- 20-70 °C; Bacillus licheniformis, Aspergillus niger, Paecilomyces variotii [Mondal 2000, Battestin 2007c]
- 20-70 °C (maximal activity at 30°C, 50% of maximal activity at 50°C); Lactiplantibacillus plantarum [Rodriguez 2008]
- 25-35 °C; Aspergillus oryzae, Aspergillus japonicus [Abdel-Nabey 2011]
- 25-50 °C (activity range, profile overview); Streptomyces sp. [Roy 2018]
- 25-60 °C (activity profile overview); Kluyveromyces marxianus [Mahmoud 2018]
- 25-75 °C (immobilized enzyme, 25°C: 40% of the maximal activity, 75°C: 18% of the maximal activity. Free enzyme, 25°C: 57% of the maximal activity, 75°C: 10% of the maximal activity); Aspergillus oryzae [Abdel-Naby 1999]
- 25-80 °C; Talaromyces variabilis [Sharma 2008]
- 25-80 °C (activity range); Talaromyces variabilis [Sharma 2007]
- 30-40 °C; Aspergillus niger [Sabu 2005]
- 30-50 °C; Paecilomyces variotii, Aspergillus niger [Mahendran 2006, Yu 2007]
- 30-55 °C (over 80% of maximal activity within this range, profile overview); Aspergillus fumigatus [Cavalcanti 2018]
- 30-70 °C (activity range); Aspergillus tubingensis [Wu 2016]
- 30-90 °C (markedly reduced activity above 70°C); Aspergillus niger [Ramirez-Coronel 2003]
- 4-60 °C (more than 50% activity between 4 and 60°C); Lactiplantibacillus plantarum [Jimenez 2014a]
- 4-65 °C (active between 4 and 65°C); Streptococcus gallolyticus [Jimenez 2014b]
- 5-55 °C (activity range); Rhizopus arrhizus, Aspergillus foetidus [Mukherjee 2006]
- 5-60 °C; Aspergillus awamori [Beena 2011]
- 5-80 °C (the enzyme activity declines markedly along with increases in temperature above 60°C); Aspergillus awamori [Beena 2010]

pI:
- 3.5; Aspergillus oryzae [Aguilar 2001]
- 3.8 (isoelectric focusing); Aspergillus niger [Ramirez-Coronel 2003]
- 3.8 (strain N888); Aspergillus niger [Aguilar 2001]
- 4; Aspergillus fischeri, Aspergillus flavus, Aspergillus japonicus [Aguilar 2001]
- 4.3-4.4; Aspergillus niger [Aguilar 2001]
- 4.4 (isoelectric focusing); Aspergillus awamori, Bacillus subtilis [Beena 2010, Jana 2014]
- 5.1 (calculated from amino acid sequence); Streptococcus gallolyticus [Jimenez 2014b]
- 6.58 (isoelectric focusing); Selenomonas ruminantium [Jana 2014]
- 9.9 (isoelectric focusing); Lactiplantibacillus plantarum [Jimenez 2014a]

pH stability:
- 2 (stability at pH 2.0 is maintained for 24 h); Aspergillus awamori [Beena 2011]
- 2 (the enzyme is stable (99%) over a relatively long duration of incubation (up to 24 h) only at pH 2.0. At other pH levels, the enzyme is not stable); Aspergillus awamori [Beena 2010]
- 2-8; Aspergillus niger [Ramos 2011]
- 3-10 (the enzyme shows 60% residual activity at pH 3.0, almost 100% stability in pH range of 4.0-6.0 for 24 h, at pH 10.0 crude and purified tannase retain 19.7% and 15.3% residual activity for 24 h, immobilized tannase retains 24.6% residual activity at this pH even after 24 h); Talaromyces variabilis [Sharma 2008]
- 3-5 (24 h, 70% residual activity); Aspergillus flavus [Batra 2005a]
- 3-5 (24 h, 95% residual activity); Aspergillus fumigatus [Batra 2005b]
- 3-6; Trametes elegans [Ordonez 2011]
- 3-6 (in the pH range 3.0-5.0, tannase proves to be significantly stable, showing half-lives ranging from 131 to 372 h. At pH 6.0 and 5.5 half-lives of 632 h and 607 h, respectively); Aspergillus niger [Mata-Gomez 2009]
- 3-7.5 (stable for 12 h at 5°C); Aspergillus oryzae [Iibuchi 1968]
- 3-8; Bacillus subtilis, Lysinibacillus sphaericus [Jana 2014]
- 3-8 (after 12 h incubation, the enzyme retains 40% activity at pH 3.0 and 8.0, respectively); Penicillium chrysogenum [Gayen 2013]
- 3-9 (20% remaining activity at pH 3.0, maximally stable at pH 6.0, about 50% remaining activity at pH 8.5, below 10% remaining activity at pH 9.0); Bacillus pumilus [Liang 2020]
- 3.5 (unstable below); Aspergillus niger [Sabu 2005]
- 3.5 8.5 purified enzyme, 40% of maximal activity at pH 3.5, maximal activity at pH 5.5, and 20% of maximal activity at pH 8.5; Paecilomyces variotii [Battestin 2007a]
- 3.5-6.5 (at pH 3.5, the enzyme shows 3.6% and 2.7% residual activity after 24 h at 4°C and 22°C, respectively. At pH 4.0, the enzyme shows 34.8% and 24.1% residual activity after 24 h at 4°C and 22°C, respectively. At pH 4.5, the enzyme shows 63.6% and 52.3% residual activity after 24 h at 4°C and 22°C, respectively. At pH 5.0, the enzyme shows 82.5% and 77.7% residual activity after 24 h at 4°C and 22°C, respectively. At pH 5.5, the enzyme shows 96% and 81.2% residual activity after 24 h at 4°C and 22°C, respectively. At pH 6.0, the enzyme shows 82% and 76.4% residual activity after 24 h at 4°C and 22°C, respectively. At pH 6.5, the enzyme shows 44.7% and 35% residual activity after 24 h at 4°C and 22°C, respectively); Penicillium sp. [Zakipour-Molkabadi 2013]
- 3.5-6.5 (at pH 3.5, the enzyme shows 9.2% and 7.7% residual activity after 24 h at 4°C and 22°C, respectively. At pH 4.0, the enzyme shows 81.8% and 76.1% residual activity after 24 h at 4°C and 22°C, respectively. At pH 4.5, the enzyme shows 86.8% and 78.7% residual activity after 24 h at 4°C and 22°C, respectively. At pH 5.0, the enzyme shows 87.3% and 82.5% residual activity after 24 h at 4°C and 22°C, respectively. At pH 5.5, the enzyme shows 98.1% and 89.1% residual activity after 24 h at 4°C and 22°C, respectively. At pH 6.0, the enzyme shows 82% and 76.5% residual activity after 24 h at 4°C and 22°C, respectively. At pH 6.5, the enzyme shows 34.9% and 15.2% residual activity after 24 h at 4°C and 22°C, respectively); Penicillium sp. [Zakipour-Molkabadi 2013]
- 3.5-8; Aspergillus niger [Barthomeuf 1994]
- 3.5-8.5 (purified native enzyme, 25°C, 180 min, over 50% activity remaining, completely stable at pH 4.5-7.0); Aspergillus oryzae [Abdel-Naby 2016]
- 3.5-9 (pH 3.5: 80% of the maximal activity, pH 7.5: 40% of the maximal activity); Candida sp. (in: Saccharomycetales) [Aoki 1976b]
- 4-5 (the enzyme retained around 80% of control activity when maintained for 60 h at pH 4.0 or 5.0. Increasing pH values (6.0-10.0) result in decreased stability of the enzyme, with a half-life of 20 h at pH 7.0); Aspergillus nidulans [Goncalves 2011]
- 4-5.5 (purified native enzyme, stable in the pH range of pH 4.0-5.5 for 30 min); Kluyveromyces marxianus [Mahmoud 2018]
- 4-6.5 (stable at 16°C); Penicillium chrysogenum [Rajakumar 1983]
- 4.5-5; Bacillus cereus [Jana 2014]
- 4.5-6 (liquid-surface fermentation of Aspergillus); Aspergillus niger [Rana 2005]
- 4.5-6 (stable for 25 h at 5°C); Aspergillus oryzae [Iibuchi 1968]
- 4.5-6 (submerged fermentation of Aspergillus); Aspergillus niger [Rana 2005]
- 4.5-6.5 (solid-state fermentation of Aspergillus); Aspergillus niger [Rana 2005]
- 4.5-7.5 (loss of 10-30% activity of TAH I and TAH II at "5°C and 4°C); Hypocreales sp. [Kasieczka-Burnecka 2007]
- 5 (24 h, 100% residual activity); Penicillium charlesii [Batra 2005b]
- 5 (24 h, 48% residual activity); Penicillium restrictum [Batra 2005b]
- 5 (greatest stability after preincubation at 30°C for 60 min or 24 h); Quercus robur [Niehaus 1997]
- 5 7; Perenniporia fraxinea [Kim 2019]
- 5-5.5 (methyl gallate as substrate, stable in 0.01 M acetate buffer, at 5°C, outside this range the activity increases rapidly); Aspergillus flavus [Yamada 1968a]
- 5-6 (purified exracellular enzyme, 3 h, the enzyme is completely stable and retains 70% of its initial activity after 24 h); Aspergillus fumigatus [Cavalcanti 2018]
- 5-7; Aspergillus foetidus [Naidu 2008a]
- 5-7 (endogenous and recombinant tannases); Blastobotrys adeninivorans [Boeer 2009]
- 5-7 (the stability pH is 6.0 at 4°C for 24 h for both purified tannases maintaining 100% of enzymatic activity. Submerged fermentation tannase supports 90-100% enzymatic activity at pH 5.0-7.0. The solid-state fermentation tannase at pH values of 5.0 and 6.0, supports 85-100% activity); Aspergillus niger [Renovato 2011]
- 5-8; Hyalopus sp. [Mahapatra 2009]
- 5.5-8; Escherichia coli [Jana 2014]
- 6 (24 h, 100% residual activity); Penicillium restrictum [Batra 2005b]
- 6 (24 h, 38% residual activity); Penicillium charlesii [Batra 2005b]
- 6 (24 h, 80% residual activity); Aspergillus fumigatus [Batra 2005b]
- 6-7; uncultured bacterium [Yao 2011]
- 6-7.5 (puriifed recombinant extracellular enzyme, stable in the pH range from pH 6.0-7.5); Aspergillus niger [Liu 2018]
- 6-8 (24 h, 60% residual activity); Aspergillus versicolor [Batra 2005b]
- 6-8 (purified enzyme); Fusarium subglutinans [Hamdy 2008]
- 7 (24 h, 65% residual activity); Penicillium restrictum [Batra 2005b]

References:
[Rajakumar 1983] Rajakumar, G.S.; Nandy, S.C. Isolation, purification, and some properties of Penicillium chrysogenum tannase (1983), Appl. Environ. Microbiol., 46, 525-527.
[Deschamps 1983] Deschamps, A.M.; Otuk, G.; Lebeault, J.M. Production of tannase and degradation of chestnut tannin by bacteria (1983), J. Ferment. Technol., 61, 55-59.
[Aoki 1976b] Aoki, K.; Shinke, R.; Nishira, H. Purification and some properties of yeast tannase (1976), Agric. Biol. Chem., 40, 79-85.
[Yamada 1968a] Yamada, H.; Adachi, O.; Watanabe, M.; Sato, N. Studies on fungal tannase. Part I. Formation, purification and catalytic properties of tannase of Aspergillus flavus (1968), Agric. Biol. Chem., 32, 1070-1078.
[Iibuchi 1968] Iibuchi, S.; Minoda, Y.; Yamada, K. Studies on tannin acyl hydrolase of microorganisms. Part III. Purification of the enzyme and some proporties of it (1968), Agric. Biol. Chem., 32, 803-809.
[Lekha 1994] Lekha, P.K.; Lonsane, B.K. Comparative titres, location and properties of tannin acyl hydrolase produced by Aspergillus niger PKL 104 in solid-state, liquid surface and submerged fermentations (1994), Proc. Biochem., 29, 497-503.
[Niehaus 1997] Niehaus, J.U.; Gross, G.G. A gallotannin degrading esterase from leaves of pedunculate oak (1997), Phytochemistry, 45, 1555-1560.
[Abdel-Naby 1999] Abdel-Naby, M.A.; Sherif, A.A.; El-Tanash, A.B.; Mankarios, A.T. Immobilization of Aspergillus oryzae tannase and properties of the immobilized enzyme (1999), J. Appl. Microbiol., 87, 108-114.
[Skene 1995] Skene, I.K.; Brooker, J.D. Characterization of tannin acylhydrolase activity in the ruminal bacterium Selenomonas ruminantium (1995), Anaerobe, 1, 321-327.
[Barthomeuf 1994] Barthomeuf, C.; Regerat, F.; Pourrat, H. Production, purification and characterization of a tannase from Aspergillus niger LCF 8 (1994), J. Ferment. Bioeng., 77, 320-323.
[Saxena 2004] Saxena, S.; Saxena, R.K. Statistical optimization of tannase production from Penicillium variable using fruits (chebulic myrobalan) of Terminalia chebula (2004), Biotechnol. Appl. Biochem., 39, 99-106.
[Yu 2003] Yu, X.W.; Li, Y.Q.; Wang, C.X.; Wu, D. Immobilization of tannase by microencapsulation and its kinetic characteristics (2003), Biotechnol. Appl. Biochem., 40, 151-155.
[Ayed 2002] Ayed, L.; Hamdi, M. Culture conditions of tannase production of Lactobacillus plantarum (2002), Biotechnol. Lett., 24, 1763-1765.
[Aguilar 2001] Aguilar, C.N.; Gutierrez-Sanchez, G. Review: sources, properties, applications and potential uses of tannin acyl hydrolase (2001), Food Sci. Technol. Int., 7, 373-382.
[Mondal 2000] Mondal, K.C.; Pati, B.R. Studies on the extracellular tannase from newly isolated Bacillus licheniformis KBR 6 (2000), J. Basic Microbiol., 40, 223-232.
[Banerjee 2001] Banerjee, D.; Mondal, K.C.; Pati, B.R. Production and characterization of extracellular and intracellular tannase from newly isolated Aspergillus aculeatus DBF 9 (2001), J. Basic Microbiol., 41, 313-318.
[Mondal 2001] Mondal, K.C.; Banerjee, D.; Banerjee, R.; Pati, B.R. Production and characterization of tannase from Bacillus cereus KBR9 (2001), J. Gen. Appl. Microbiol., 47, 263-267.
[Ramirez-Coronel 2003] Ramirez-Coronel, M.A.; Viniegra-Gonzalez, G.; Darvill, A.; Augur, C. A novel tannase from Aspergillus niger with beta-glucosidase activity (2003), Microbiology, 149, 2941-2946.
[Kar 2003] Kar, B.; Banerjee, R.; Bhattacharyya, B.C. Effect of additives on the behavioural properties of tannin acyl hydrolase (2003), Proc. Biochem., 38, 1285-1293.
[Mahendran 2006] Mahendran, B.; Raman, N.; Kim, D.J. Purification and characterization of tannase from Paecilomyces variotii: hydrolysis of tannic acid using immobilized tannase (2006), Appl. Microbiol. Biotechnol., 70, 444-450.
[Sabu 2005] Sabu, A.; Kiran, G.S.; Pandey, A. Purification and characterization of tannin acyl hydrolase from Aspergillus niger ATCC 16620 (2005), Food Technol. Biotechnol., 43, 133-138.
[Rana 2005] Rana, N.K.; Bhat, T.K. Effect of fermentation system on the production and properties of tannase of Aspergillus niger van Tieghem MTCC 2425 (2005), J. Gen. Appl. Microbiol., 51, 203-212.
[Batra 2005a] Batra, A.; Saxena, R.K. Potential tannase producers from the genera Aspergillus and Penicillium (2005), Proc. Biochem., 40, 1553-1557.
[Batra 2005b] Batra, A.; Saxena, R.K. Potential tannase producers from the genera Aspergillus and Penicillium (2005), Process Biochem., 40, 1553-1557.
[Mahapatra 2005] Mahapatra, K.; Nanda, R.K.; Bag, S.S.; Banerjee, R.; Pandey, A.; Szakacs, G. Purification, characterization and some studies on secondary structure of tannase from Aspergillus awamori Nakazawa (2005), Process Biochem., 40, 3251-3254.
[Banerjee 2007a] Banerjee, D.; Mondal, K.C.; Pati, B.R. Tannase production by Aspergillus aculeatus DBF9 through solid-state fermentation (2007), Acta Microbiol. Immunol. Hung., 54, 159-166.
[Kasieczka-Burnecka 2007] Kasieczka-Burnecka, M.; Kuc, K.; Kalinowska, H.; Knap, M.; Turkiewicz, M. Purification and characterization of two cold-adapted extracellular tannin acyl hydrolases from an Antarctic strain Verticillium sp. P9 (2007), Appl. Microbiol. Biotechnol., 77, 77-89.
[Murugan 2007] Murugan, K.; Saravanababu, S.; Arunachalam, M. Screening of tannin acyl hydrolase (E.C.3.1.1.20) producing tannery effluent fungal isolates using simple agar plate and SmF process (2007), Biores. Technol., 98, 946-949.
[Sharma 2007] Sharma, S.; Agarwal, L.; Saxena, R.K. Purification, immobilization and characterization of tannase from Penicillium variable (2007), Biores. Technol., 99, 2544-2551.
[Battestin 2007a] Battestin, V.; Macedo, G.A. Effects of temperature, pH and additives on the activity of tannase produced by Paecilomyces variotii (2007), Electron. J. Biotechnol., 10, 191-199.
[Battestin 2007b] Battestin, V.; Macedo, G.A. Purification and biochemical characterization of tannase from a newly isolated strain of Paecilomyces variotii (2007), Food Biotechnol., 21, 207-216.
[Battestin 2007c] Battestin, V.; Pinto, G.A.; Macedo, G.A. Biochemical characterization of tannases from Paecilomyces variotii and Aspergillus niger (2007), Food Sci. Biotechnol., 16, 243-248.
[Rodriguez 2008] Rodriguez, H.; de Las Rivas, B.; Gomez-Cordoves, C.; Munoz, R. Characterization of tannase activity in cell-free extracts of Lactobacillus plantarum CECT 748(T) (2008), Int. J. Food Microbiol., 121, 92-98.
[Mohapatra 2007] Mohapatra, P.K.; Mondal, K.C.; Pati, B.R. Production of tannase by the immobilized cells of Bacillus licheniformis KBR6 in Ca-alginate beads (2007), J. Appl. Microbiol., 102, 1462-1467.
[Li 2006] Li, M.; Kai, Y.; Qiang, H.; Dongying, J. Biodegradation of gallotannins and ellagitannins (2006), J. Basic Microbiol., 46, 68-84.
[Mukherjee 2007] Mukherjee, G.; Banerjee, R. Some properties of the food processing enzyme tannase produced in a bioreactor by Aspergillus foetidus (2007), J. Food Sci. Technol., 44, 289-292.
[Lu 2007] Lu, M.; Chen, C. Enzymatic tannase treatment of green tea increases in vitro inhibitory activity against N-nitrosation of dimethylamine (2007), Process Biochem., 42, 1285-1290.
[Mukherjee 2006] Mukherjee, G.; Banerjee, R. Effects of temperature, pH and additives on the activity of tannase produced by a co-culture of Rhizopus oryzae and Aspergillus foetidus (2006), World J. Microbiol. Biotechnol., 22, 207-212.
[Yu 2007] Yu, X.; Li, Y.; Zhou, S.; Zheng, Y. Synthesis of propyl gallate by mycelium-bound tannase from Aspergillus niger in organic solvent (2007), World J. Microbiol. Biotechnol., 23, 1091-1098.
[Sharma 2008] Sharma, S.; Agarwal, L.; Saxena, R.K. Purification, immobilization and characterization of tannase from Penicillium variable (2008), Bioresour. Technol., 99, 2544-2551.
[Costa 2008] Costa, A.M.; Ribeiro, W.X.; Kato, E.; Monteiro, A.R.; Peralta, R.M. Production of tannase by Aspergillus tamarii in submerged cultures (2008), Braz. Arch. Biol. Technol., 51, 399-404.
[Naidu 2008a] Naidu, R.B.; Saisubramanian, N.; Selvakumar, D.; Janardhanan, S.; Puvanakrishnan, R. Partial purification of tannase from Aspergillus foetidus by aqueous two phase extraction and its characterization (2008), Curr. Trends Biotechnol. Pharm., 2, 201-207.
[Lu 2008] Lu, M.; Chen, C. Enzymatic modification by tannase increases the antioxidant activity of green tea (2008), Food Res. Int., 41, 130-137.
[Iwamoto 2008] Iwamoto, K.; Tsuruta, H.; Nishitaini, Y.; Osawa, R. Identification and cloning of a gene encoding tannase (tannin acylhydrolase) from Lactobacillus plantarum ATCC 14917(T) (2008), Syst. Appl. Microbiol., 31, 269-277.
[Chhokar 2010a] Chhokar, V.; Sangwan, M.; Beniwal, V.; Nehra, K.; Nehra, K.S. Effect of additives on the activity of tannase from Aspergillus awamori MTCC9299 (2010), Appl. Biochem. Biotechnol., 160, 2256-2264.
[Curiel 2009] Curiel, J.A.; Rodriguez, H.; Acebron, I.; Mancheno, J.M.; De Las Rivas, B.; Munoz, R. Production and physicochemical properties of recombinant Lactobacillus plantarum tannase (2009), J. Agric. Food Chem., 57, 6224-6230.
[Mahapatra 2009] Mahapatra, S.; Banerjee, D. Extracellular tannase production by endophyitc Hyalopus sp (2009), J. Gen. Appl. Microbiol., 55, 255-259.
[Mata-Gomez 2009] Mata-Gomez, M.; Rodriguez, L.V.; Ramos, E.L.; Renovato, J.; Cruz-Hernandez, M.A.; Rodriguez, R.; Contreras, J.; Aguilar, C.N. A novel tannase from the xerophilic fungus Aspergillus niger GH1 (2009), J. Microbiol. Biotechnol., 19, 987-996.
[Hamdy 2008] Hamdy, H. Purification and characterisation of a newly isolated stable long-life Tannase produced by F. subglutinans (Wollenweber and Reinking) Nelson et al (2008), J. Pharm. Innov., 3, 142-151.
[Boeer 2009] Boeer, E.; Bode, R.; Mock, H.P.; Piontek, M.; Kunze, G. Atan1p-an extracellular tannase from the dimorphic yeast Arxula adeninivorans: molecular cloning of the ATAN1 gene and characterization of the recombinant enzyme (2009), Yeast, 26, 323-337.
[Beena 2011] Beena, P.S.; Basheer, S.M.; Bhat, S.G.; Bahkali, A.H.; Chandrasekaran, M. Propyl gallate synthesis using acidophilic tannase and simultaneous production of tannase and gallic acid by marine Aspergillus awamori BTMFW032 (2011), Appl. Biochem. Biotechnol., 164, 612-628.
[Ramos 2011] Ramos, E.L.; Mata-Gomez, M.A.; Rodriguez-Duran, L.V.; Belmares, R.E.; Rodriguez-Herrera, R.; Aguilar, C.N. Catalytic and thermodynamic properties of a tannase produced by Aspergillus niger GH1 grown on polyurethane foam (2011), Appl. Biochem. Biotechnol., 165, 1141-1151.
[Renovato 2011] Renovato, J.; Gutierrez-Sanchez, G.; Rodriguez-Duran, L.V.; Bergman, C.; Rodriguez, R.; Aguilar, C.N. Differential properties of Aspergillus niger tannase produced under solid-state and submerged fermentations (2011), Appl. Biochem. Biotechnol., 165, 382-395.
[Chhokar 2010b] Chhokar, V.; Seem, S.; Beniwal, V.; Salar, R.; Nehra, K.; Kumar, A.; Rana, J. Purification and characterization of extracellular tannin acyl hydrolase from Aspergillus heteromorphus MTCC 8818 (2010), Biotechnol. Bioprocess Eng., 15, 793-799.
[Abdel-Nabey 2011] Abdel-Nabey, M.; Sherief, A.; EL-Tanash, A. Tannin biodegradation and some factors affecting tannase production by two Aspergillus sp. (2011), Biotechnology, 10, 149-158.
[Yao 2011] Yao, J.; Fan, X.J.; Lu, Y.; Liu, Y.H. Isolation and characterization of a novel tannase from a metagenomic library (2011), J. Agric. Food Chem., 59, 3812-3818.
[Raghuwanshi 2011] Raghuwanshi, S.; Dutt, K.; Gupta, P.; Misra, S.; Saxena, R.K. Bacillus sphaericus: the highest bacterial tannase producer with potential for gallic acid synthesis (2011), J. Biosci. Bioeng., 111, 635-640.
[Beena 2010] Beena, P.S.; Soorej, M.B.; Elyas, K.K.; Sarita, G.B.; Chandrasekaran, M. Acidophilic tannase from marine Aspergillus awamori BTMFW032 (2010), J. Microbiol. Biotechnol., 20, 1403-1414.
[Goncalves 2011] Goncalves, H.; Riul, A.; Terenzi, H.; Jorge, J.; Guimaraes, L. Extracellular tannase from Emericella nidulans showing hypertolerance to temperature and organic solvents (2011), J. Mol. Catal. B, 71, 29-35.
[Sharma 2011] Sharma, K.; John, P. Purification and characterization of tannase and tannase gene from Enterobacter sp. (2011), Process Biochem., 46, 240-244.
[Ordonez 2011] Ordonez, R.; Colombo, I.; Alberto, M.; Isla, M. Production of tannase from wood-degrading fungus using as substrate plant residues: purification and characterization (2011), World J. Microbiol. Biotechnol., 27, 2325-2333.
[Zakipour-Molkabadi 2013] Zakipour-Molkabadi, E.; Hamidi-Esfahani, Z.; Sahari, M.A.; Azizi, M.H. Improvement of strain Penicillium sp. EZ-ZH190 for tannase production by induced mutation (2013), Appl. Biochem. Biotechnol., 171, 1376-1389.
[Jimenez 2014a] Jimenez, N.; Esteban-Torres, M.; Mancheno, J.M.; de Las Rivas, B.; Munoz, R. Tannin degradation by a novel tannase enzyme present in some Lactobacillus plantarum strains (2014), Appl. Environ. Microbiol., 80, 2991-2997.
[Jimenez 2014b] Jimenez, N.; Barcenilla, J.M.; de Felipe, F.L.; de Las Rivas, B.; Munoz, R. Characterization of a bacterial tannase from Streptococcus gallolyticus UCN34 suitable for tannin biodegradation (2014), Appl. Microbiol. Biotechnol., 98, 6329-6337.
[Gayen 2013] Gayen, S.; Ghosh, U. Purification and characterization of tannin acyl hydrolase produced by mixed solid state fermentation of wheat bran and marigold flower by Penicillium notatum NCIM 923 (2013), BioMed Res. Int., 2013, 596380.
[Jana 2014] Jana, A.; Halder, S.K.; Banerjee, A.; Paul, T.; Pati, B.R.; Mondal, K.C.; Das Mohapatra, P.K. Biosynthesis, structural architecture and biotechnological potential of bacterial tannase: a molecular advancement (2014), Biores. Technol., 157, 327-340.
[Ueda 2014] Ueda, S.; Nomoto, R.; Yoshida, K.; Osawa, R. Comparison of three tannases cloned from closely related Lactobacillus species: L. plantarum, L. paraplantarum, and L. pentosus (2014), BMC Microbiol., 14, 87.
[Yao 2014a] Yao, J.; Chen, Q.; Zhong, G.; Cao, W.; Yu, A.; Liu, Y. Immobilization and characterization of tannase from a metagenomic library and its use for removal of tannins from green tea infusion (2014), J. Microbiol. Biotechnol., 24, 80-86.
[Yao 2014b] Yao, J.; Guo, G.; Ren, G.; Liu, Y. Production, characterization and applications of tannase (2014), J. Mol. Catal. B, 101, 137-147.
[Zhang 2014] Zhang, S.; Chen, S.; Huang, J.; Lin, J.; Nong, J.; Zhu, H.; Cao, Y. Preparation and properties of high activity tannase with Aspergillus niger T3-5-1 (2014), Mod. Food Sci. Technol., 30, 137-143.
[Cavalcanti 2018] Cavalcanti, R.M.F.; Jorge, J.A.; Guimaraes, L.H.S. Characterization of Aspergillus fumigatus CAS-21 tannase with potential for propyl gallate synthesis and treatment of tannery effluent from leather industry (2018), 3 Biotech, 8, 270 .
[Roy 2018] Roy, S.; Parvin, R.; Ghosh, S.; Bhattacharya, S.; Maity, S.; Banerjee, D. Occurrence of a novel tannase (tanBLP) in endophytic Streptomyces sp. AL1L from the leaf of Ailanthus excelsa Roxb (2018), 3 Biotech, 8, 33 .
[Kumar 2016] Kumar, M.; Singh, A.; Beniwal, V.; Salar, R.K. Improved production of tannase by Klebsiella pneumoniae using Indian gooseberry leaves under submerged fermentation using Taguchi approach (2016), AMB Express, 6, 46 .
[Chaitanyakumar 2016] Chaitanyakumar, A.; Anbalagan, M. Expression, purification and immobilization of tannase from Staphylococcus lugdunensis MTCC 3614 (2016), AMB Express, 6, 89 .
[Wang 2018] Wang, D.; Liu, Y.; Lv, D.; Hu, X.; Zhong, Q.; Zhao, Y.; Wu, M. Substrates specificity of tannase from Streptomyces sviceus and Lactobacillus plantarum (2018), AMB Express, 8, 147 .
[Koseki 2017] Koseki, T.; Otsuka, M.; Mizuno, T.; Shiono, Y. Mutational analysis of Kex2 recognition sites and a disulfide bond in tannase from Aspergillus oryzae (2017), Biochem. Biophys. Res. Commun., 482, 1165-1169 .
[Wu 2016] Wu, C.; Xu, C.; Ni, H.; Yang, Q.; Cai, H.; Xiao, A. Preparation and characterization of tannase immobilized onto carboxyl-functionalized superparamagnetic ferroferric oxide nanoparticles (2016), Biores. Technol., 205, 67-74 .
[Mahmoud 2018] Mahmoud, A.E.; Fathy, S.A.; Rashad, M.M.; Ezz, M.K.; Mohammed, A.T. Purification and characterization of a novel tannase produced by Kluyveromyces marxianus using olive pomace as solid support, and its promising role in gallic acid production (2018), Int. J. Biol. Macromol., 107, 2342-2350 .
[Abdel-Naby 2016] Abdel-Naby, M.A.; El-Tanash, A.B.; Sherief, A.D. Structural characterization, catalytic, kinetic and thermodynamic properties of Aspergillus oryzae tannase (2016), Int. J. Biol. Macromol., 92, 803-811 .
[Sharma 2017] Sharma, D.; Mal, G.; Kannan, A.; Bhar, R.; Sharma, R.; Singh, B. Degradation of euptox A by tannase-producing rumen bacteria from migratory goats (2017), J. Appl. Microbiol., 123, 1194-1202 .
[Koseki 2018] Koseki, T.; Ichikawa, K.; Sasaki, K.; Shiono, Y. Characterization of a novel Aspergillus oryzae tannase expressed in Pichia pastoris (2018), J. Biosci. Bioeng., 126, 553-558 .
[Fuentes-Garibay 2015] Fuentes-Garibay, J.A.; Aguilar, C.N.; Rodriguez-Herrera, R.; Guerrero-Olazaran, M.; Viader-Salvado, J.M. Tannase sequence from a xerophilic Aspergillus niger strain and production of the enzyme in Pichia pastoris (2015), Mol. Biotechnol., 57, 439-447 .
[Liu 2018] Liu, F.; Wang, B.; Ye, Y.; Pan, L. High level expression and characterization of tannase tan7 using Aspergillus niger SH-2 with low-background endogenous secretory proteins as the host (2018), Protein Expr. Purif., 144, 71-75 .
[Kim 2019] Kim, M.; Kim, D.; Gebru, Y.; Kim, G.; Kim, D.; Kim, J.; Han, H.; Kim, M. Partial purification and characterization of a thermostable mushroom tannase induced during solid state fermentation of Toxicodendron vernicifluum stem bark by Fomitella fraxinea (2019), Biocatal. Agricult. Biotechnol., 20, 101177.
[Liang 2020] Liang, W.; Xiong, T.; Wang, X.; Deng, H.; Bai, Y.; Fan, T.P.; Zheng, X.; Cai, Y. A novel feruloyl esterase with high rosmarinic acid hydrolysis activity from Bacillus pumilus W3 (2020), Int. J. Biol. Macromol., 161, 525-530.